Automatic matches of the figure's words to Homo sapiens gene names (unchecked): CIT, AURKA, DCAF13, VTN, MORF4L2, POLR2F, CEBPA, RHOA, APOA1, APLP2, APOA2, STAG1, TTR, SP1, RANBP2, AURKB, SPC25, LAMC2, USP16, SDC4, GPC3, APOE, UBE2C, LRP2, AFP, LTBP1, PSAP, F10, KRT14, NEDD4, AGT

Caption: Network analysis including the 125 differentially expressed proteins at 24 h after SARS-CoV-2 in Caco-2 cells. Activation, binding, catalysis, and inhibition regulatory interactions are included. (A) Network with the isolated nodes hidden. (B) Six-protein subnetwork with the interactions for RANBP2, showing the expression changes for each time point for the six proteins.
Paper: Re-analysis of SARS-CoV-2-infected host cell proteomics time-course data by impact pathway analysis and network analysis: a potential link with inflammatory response. Jens-Ole Bock, et al. Aging (Albany NY). 2020 Jun 30;12(12):11277-11286. PMC7343490, F2
Pathway figure: Network analysis including the 125 differentially expressed proteins at 24 h after SARS-CoV-2 in Caco-2 cells
